# Cyclin L2-CDK11A(p110) complex
Organism: Homo sapiens
Complex Portal accession: CPX-343

Cyclin-dependent protein kinase complex. Role in pre-mRNA splicing and transcription regulation, possibly through phosphorylation of the splicing factor SFRS7 (Q16629). Phosphorylated by CHK2 (O96017), a key mediator in the response to DNA damage, however the phosphorylation appears to occur in a DNA damage-independent manner and is not required for kinase activity but does promote pre-mRNA splicing.

Properties: CDKs have a two-lobed structure. The amino-terminal lobe contains beta-sheets, the carboxy-terminal lobe is rich in alpha-helices, and the active site is sandwiched in-between. In the cyclin-free, monomeric form the CDK catalytic cleft is closed by a region known as the T-loop, preventing enzymatic activity. Cyclin binding leads to a conformational change, enabling activation of catalytic activity.

Gene Ontology: cyclin-dependent protein serine/threonine kinase activity (GO:0004693); regulation of RNA splicing (GO:0043484); cyclin-dependent protein kinase holoenzyme complex (GO:0000307); protein kinase activity (GO:0004672)

Components:
1. CCNL2 (Cyclin-L2, UniProt Q96S94)
2. CDK11A (Cyclin-dependent kinase 11A, UniProt Q9UQ88-1)

EC: 2.7.11.22
Evidence: physical interaction evidence used in manual assertion (ECO:0000353); intact:EBI-11580585